Industrial Waste
Cervus elaphus, Comparative Toxicogenomics Database, MeSH D007220

Industrial Waste results in increased expression of mRNA:
- IL4 (PMID 23344983)

Effects on cell and tissue processes:
- Industrial Waste affects glutathione metabolic process, in Spleen (PMID 23344983)
- Industrial Waste affects glutathione metabolic process, in Liver (PMID 21550099)
- [Industrial Waste affects glutathione metabolic process] which results in decreased abundance of Glutathione, in Spleen (PMID 23344983)
- [Industrial Waste affects glutathione metabolic process] which results in decreased abundance of Glutathione, in Liver (PMID 21550099)
- [Industrial Waste affects glutathione metabolic process] which results in increased abundance of Glutathione Disulfide, in Spleen (PMID 23344983)
- Industrial Waste results in decreased inorganic ion homeostasis, in Spleen (PMID 23344983)
- Industrial Waste results in decreased inorganic ion homeostasis, in Liver (PMID 23344983)
- Industrial Waste results in decreased inorganic ion homeostasis, in Bone and Bones (PMID 23344983)
- [Industrial Waste results in decreased inorganic ion homeostasis] which results in increased abundance of Copper, in Liver (PMID 23344983)
- [Industrial Waste results in decreased inorganic ion homeostasis] which results in increased abundance of Lead, in Spleen (PMID 23344983)
- [Industrial Waste results in decreased inorganic ion homeostasis] which results in increased abundance of Lead, in Liver (PMID 23344983)
- [Industrial Waste results in decreased inorganic ion homeostasis] which results in increased abundance of Lead, in Bone and Bones (PMID 23344983)
- [Industrial Waste results in decreased inorganic ion homeostasis] which results in increased abundance of Selenium, in Bone and Bones (PMID 23344983)
- Industrial Waste results in increased lipid oxidation, in Liver (PMID 21550099)
- [Industrial Waste results in increased lipid oxidation] which results in increased abundance of Thiobarbituric Acid Reactive Substances, in Liver (PMID 21550099)
- Industrial Waste affects metal ion homeostasis, in Liver (PMID 21550099)
- Industrial Waste affects metal ion homeostasis, in Bone and Bones (PMID 21550099)
- [Industrial Waste affects metal ion homeostasis] which results in increased abundance of Lead, in Liver (PMID 21550099)
- [Industrial Waste affects metal ion homeostasis] which results in increased abundance of Lead, in Bone and Bones (PMID 21550099)
- Industrial Waste results in increased positive regulation of glutathione peroxidase activity, in Spleen (PMID 23344983)
- Industrial Waste results in increased positive regulation of superoxide dismutase activity, in Liver (PMID 21550099)
- Industrial Waste results in increased positive regulation of type 2 immune response, in Spleen (PMID 23344983)
- Industrial Waste affects vitamin A metabolic process, in Liver (PMID 21550099)
- [Industrial Waste affects vitamin A metabolic process] which results in decreased abundance of Vitamin A metabolite, in Liver (PMID 21550099)
- Industrial Waste affects vitamin E metabolic process, in Liver (PMID 21550099)
- [Industrial Waste affects vitamin E metabolic process] which results in decreased abundance of alpha-Tocopherol, in Liver (PMID 21550099)
